Candidate Homo sapiens genes, from OCR of the figure and alias matching: ADM, TIMP2, NAMPT, CXCL14, IGFBP4, LUM, CNFN, PI3, SERPINE1, SPARC, EGFL7, LTBP2, TGFBI, STAB1, GNG11, LIM2, GPNMB, DSP, MSN, SBSN, PCDH1, MAL2, CD109, MALL, CCR2, DST, PC, ENG, KRT14, CSTA, SFN, YWHAZ, HSPB1, SRR, SI, MGA, FOSL2, EHD2, NCCRP1, LMNA, SMC4, CDKN3

Caption: 155 genes (IPA mapped IDs) are represented out of 190 SAGE tags up-regulated in both CIS and PC relative to BE. (See for tag data.) Gene products are positioned according to subcellular localization. Only direct connections (i.e., direct physical contact between two molecules) among the individual gene products are shown for clarity of presentation; lines indicate protein-protein binding interactions, and arrows refer to “acts on” interactions such as proteolysis, expression, and protein-DNA/RNA interactions. Genes associated with epidermal development (see ) are highlighted.
Paper: Transcriptome Profiles of Carcinoma-in-Situ and Invasive Non-Small Cell Lung Cancer as Revealed by SAGE. Kim M. Lonergan, et al. PLoS One. 2010;5(2):e9162. PMC2820080, F4
Pathway figure: Transcriptome Profiles of Carcinoma-in-Situ and Invasive Non-Small Cell Lung Cancer as Revealed by SAGE
